Curated chemical-gene interactions, Comparative Toxicogenomics Database
Organism: Homo sapiens

Interactions in context:
- ERCC6 gene mutant form affects the susceptibility to the compound (PMID 25440059)
- the compound inhibits the reaction [ERCC6 gene mutant form results in increased abundance of Superoxides] (PMID 25440059)

Effects on cell and tissue processes:
- the compound inhibits the reaction [ERCC6 gene mutant form results in increased positive regulation of cellular respiration], in Fibroblasts, Cell Line, Transformed (PMID 25440059)

Compound: NU 1025 (MeSH C115774)
